Curated chemical-gene interactions, Comparative Toxicogenomics Database
Organism: Rattus norvegicus

The compound results in decreased activity of protein:
- Parp1 (PMID 31022188)

Effects on cell and tissue processes:
- the compound inhibits the reaction [1-Methyl-4-phenylpyridinium results in increased positive regulation of neuron death], in Mesencephalon, Dopaminergic Neurons, Cells, Cultured (PMID 31022188)

Compound: 1-(4-dimethylaminomethylphenyl)-8,9-dihydro-7H-2,7,9a-benzo(cd)azulen-6-one (MeSH C479234)
